Organism: Homo sapiens
Category: Metabolic

Summary
Metabolites of Acebutolol are predicted with biotransformer.

Proteins
Cytochrome P450 3A4 (CYP3A4, P08684)

Compounds and other labels in the diagram
Acebutolol; Liver

References
PMID 35536252, PMID 11181494, PMID 3460094, PMID 3267210

Pathway: Acebutolol Predicted Metabolism Pathway (SMP0174768, PW176446)